BioModels MODEL1109150000: Kuharsky2001_BloodCoagulation

Publication: PMID 11222273

Publication: Surface-mediated control of blood coagulation: the role of binding site densities and platelet deposition. | Kuharsky AL, Fogelson AL | Biophysical Journal , 3/ 2001 , Volume 80 , pages: 1050-1074 , PubMed ID: 11222273 | Generation5, Toronto, Ontario, Canada. | A mathematical model of the extrinsic or tissue factor (TF) pathway of blood coagulation is formulated and results from a computational study of its behavior are presented. The model takes into account plasma-phase and surface-bound enzymes and zymogens, coagulation inhibitors, and activated and unactivated platelets. It includes both plasma-phase and membrane-phase reactions, and accounts for chemical and cellular transport by flow and diffusion, albeit in a simplified manner by assuming the existence of a thin, well-mixed fluid layer, near the surface, whose thickness depends on flow. There are three main conclusions from these studies. (i) The model system responds in a threshold manner to changes in the availability of particular surface binding sites; an increase in TF binding sites, as would occur with vascular injury, changes the system's production of thrombin dramatically. (ii) The model suggests that platelets adhering to and covering the subendothelium, rather than chemical inhibitors, may play the dominant role in blocking the activity of the TF:VIIa enzyme complex. This, in turn, suggests that a role of the IXa-tenase pathway for activating factor X to Xa is to continue factor Xa production after platelets have covered the TF:VIIa complexes on the subendothelium. (iii) The model gives a kinetic explanation of the reduced thrombin production in hemophilias A and B.

Compartments: plasma (size 1); platelet_surface (size 1); subendothelium (size 1)

Species
- Z7: symbol species_1; in plasma; initial 1e-08
- E7: symbol species_2; in plasma; initial 1e-10
- Z7m: symbol species_3; in plasma; initial 0
- E7m: symbol species_4; in plasma; initial 0
- E10: symbol species_5; in plasma; initial 0
- Z7m_E10: symbol species_6; in plasma; initial 0
- E2: symbol species_7; in plasma; initial 0
- Z7m_E2: symbol species_8; in plasma; initial 0
- Z10: symbol species_9; in plasma; initial 1.7e-07
- Z10_E7m: symbol species_10; in plasma; initial 0
- Z9: symbol species_11; in plasma; initial 9e-08
- Z9_E7m: symbol species_12; in plasma; initial 0
- E9: symbol species_13; in plasma; initial 0
- PL: symbol species_14; in plasma; initial 0
- PLas: symbol species_15; in plasma; initial 0
- Psub: symbol species_16; in plasma; initial 2.2e-10
- PLav: symbol species_17; in plasma; initial 0
- APC: symbol species_18; in plasma; initial 0
- APC_E8m: symbol species_19; in plasma; initial 0
- E8m: symbol species_20; in plasma; initial 0
- APC_E5m: symbol species_21; in plasma; initial 0
- E5m: symbol species_22; in plasma; initial 0
- TFPI: symbol species_23; in plasma; initial 2.5e-09
- TFPI_E10: symbol species_24; in plasma; initial 0
- TFPI_E10_E7m: symbol species_25; in plasma; initial 0
- E10m: symbol species_26; in plasma; initial 0
- Z5m: symbol species_27; in plasma; initial 0
- Z5m_E10m: symbol species_28; in plasma; initial 0
- E2m: symbol species_29; in plasma; initial 0
- Z5m_E2m: symbol species_30; in plasma; initial 0
- Z8m: symbol species_31; in plasma; initial 0
- Z8m_E10m: symbol species_32; in plasma; initial 0
- Z8m_E2m: symbol species_33; in plasma; initial 0
- E9m: symbol species_34; in plasma; initial 0
- TEN: symbol species_35; in plasma; initial 0
- E9m*: symbol species_36; in plasma; initial 0
- PRO: symbol species_37; in plasma; initial 0
- Z10m: symbol species_38; in plasma; initial 0
- Z10m_TEN: symbol species_39; in plasma; initial 0
- TEN*: symbol species_40; in plasma; initial 0
- Z10m_TEN*: symbol species_41; in plasma; initial 0
- Z2m: symbol species_42; in plasma; initial 0
- Z2m_PRO: symbol species_43; in plasma; initial 0
- P9: symbol species_44; in plasma; initial 0; fixed
- Z9m: symbol species_45; in plasma; initial 0
- P9*: symbol species_46; in plasma; initial 0; fixed
- P10: symbol species_47; in plasma; initial 0; fixed
- P5: symbol species_48; in plasma; initial 0; fixed
- Z5: symbol species_49; in plasma; initial 1e-08
- E5: symbol species_50; in plasma; initial 0
- P8: symbol species_51; in plasma; initial 0; fixed
- Z8: symbol species_52; in plasma; initial 1e-09
- E8: symbol species_53; in plasma; initial 0
- P2: symbol species_54; in plasma; initial 0; fixed
- Z2: symbol species_55; in plasma; initial 1.4e-06
- Z7_E10: symbol species_56; in plasma; initial 0
- Z7_E2: symbol species_57; in plasma; initial 0
- Z5_E2: symbol species_58; in plasma; initial 0
- Z8_E2: symbol species_59; in plasma; initial 0
- TF: symbol species_60; in subendothelium; initial 7.36806e-12

Reactions
1. S: VII binding with TF: Z7 <=> Z7m
   modifier: TF
   rate = compartment_1 * function_1(species_1, k1, k2, species_3, species_60, parameter_33, parameter_34)
   with k1 = 5e+07, k2 = 0.005
2. S: VIIa binding with TF: E7 <=> E7m
   modifier: TF
   rate = compartment_1 * function_1(species_2, k1, k2, species_4, species_60, parameter_33, parameter_34)
   with k1 = 5e+07, k2 = 0.005
3. S: Xa binding of TF:VII: E10 + Z7m <=> Z7m_E10
   rate = compartment_1 * (k1 * species_5 * species_3 - k2 * species_6)
   with k1 = 5e+06, k2 = 1
4. S: Xa activation of TF:VII: Z7m_E10 => E7m + E10
   rate = compartment_1 * k1 * species_6
   with k1 = 5
5. S: IIa binding of TF:VII: E2 + Z7m <=> Z7m_E2
   rate = compartment_1 * (k1 * species_7 * species_3 - k2 * species_8)
   with k1 = 392000, k2 = 1
6. S: IIa activation of TF:VII: Z7m_E2 => E7m + E2
   rate = compartment_1 * k1 * species_8
   with k1 = 0.061
7. S: TF:VIIa binding of X: E7m + Z10 <=> Z10_E7m
   rate = compartment_1 * (k1 * species_4 * species_9 - k2 * species_10)
   with k1 = 8.95e+06, k2 = 1
8. S: TF:VIIa activation of X: Z10_E7m => E10 + E7m
   rate = compartment_1 * k1 * species_10
   with k1 = 1.15
9. S: TF:VIIa binding of IX: E7m + Z9 <=> Z9_E7m
   rate = compartment_1 * (k1 * species_4 * species_11 - k2 * species_12)
   with k1 = 8.95e+06, k2 = 1
10. S: TF:VIIa activation of IX: Z9_E7m => E9 + E7m
   rate = compartment_1 * k1 * species_12
   with k1 = 1.15
11. P: Xa binding of VII: Z7 + E10 <=> Z7_E10
   rate = compartment_1 * (k1 * species_1 * species_5 - k2 * species_56)
   with k1 = 5e+06, k2 = 1
12. P: Xa activation of VII: Z7_E10 => E7 + E10
   rate = compartment_1 * k1 * species_56
   with k1 = 5
13. P: IIa binding of VII: Z7 + E2 <=> Z7_E2
   rate = compartment_1 * (k1 * species_1 * species_7 - k2 * species_57)
   with k1 = 392000, k2 = 1
14. P: IIa activation of VII: Z7_E2 => E7 + E2
   rate = compartment_1 * k1 * species_57
   with k1 = 0.061
15. P: IIa binding of V: Z5 + E2 <=> Z5_E2
   rate = compartment_1 * (k1 * species_49 * species_7 - k2 * species_58)
   with k1 = 1.73e+07, k2 = 1
16. P: IIa activation of V: Z5_E2 => E5 + E2
   rate = compartment_1 * k1 * species_58
   with k1 = 0.23
17. P: IIa binding of VIII: Z8 + E2 <=> Z8_E2
   rate = compartment_1 * (k1 * species_52 * species_7 - k2 * species_59)
   with k1 = 2.64e+07, k2 = 1
18. P: IIa activation of VIII: Z8_E2 => E8 + E2
   rate = compartment_1 * k1 * species_59
   with k1 = 0.9
19. BPS: Factors IX: Z9 <=> Z9m
   modifier: P9
   rate = compartment_1 * function_1(species_11, k1, k2, species_45, species_44, parameter_28, parameter_29)
   with k1 = 1e+07, k2 = 0.025
20. BPS: Factors IXa: E9 <=> E9m
   modifier: P9
   rate = compartment_1 * function_1(species_13, k1, k2, species_34, species_44, parameter_28, parameter_29)
   with k1 = 1e+07, k2 = 0.025
21. BPS: Factors IXa*: E9 <=> E9m*
   modifier: P9*
   rate = compartment_1 * function_1(species_13, k1, k2, species_36, species_46, Z_MTOT, parameter_30)
   with k1 = 1e+07, k2 = 0.025, Z_MTOT = 0
22. BPS: Factors X: Z10 <=> Z10m
   modifier: P10
   rate = compartment_1 * function_1(species_9, k1, k2, species_38, species_47, parameter_31, parameter_32)
   with k1 = 1e+07, k2 = 0.025
23. BPS: Factors Xa: E10 <=> E10m
   modifier: P10
   rate = compartment_1 * function_1(species_5, k1, k2, species_26, species_47, parameter_31, parameter_32)
   with k1 = 1e+07, k2 = 0.025
24. BPS: Factors V: Z5 <=> Z5m
   modifier: P5
   rate = compartment_1 * function_1(species_49, k1, k2, species_27, species_48, parameter_24, parameter_25)
   with k1 = 5.7e+07, k2 = 0.17
25. BPS: Factors Va: E5 <=> E5m
   modifier: P5
   rate = compartment_1 * function_1(species_50, k1, k2, species_22, species_48, parameter_24, parameter_25)
   with k1 = 5.7e+07, k2 = 0.17
26. BPS: Factors VIII: Z8 <=> Z8m
   modifier: P8
   rate = compartment_1 * function_1(species_52, k1, k2, species_31, species_51, parameter_26, parameter_27)
   with k1 = 5e+07, k2 = 0.17
27. BPS: Factors VIIIa: E8 <=> E8m
   modifier: P8
   rate = compartment_1 * function_1(species_53, k1, k2, species_20, species_51, parameter_26, parameter_27)
   with k1 = 5e+07, k2 = 0.17
28. BPS: Factors II: Z2 <=> Z2m
   modifier: P2
   rate = compartment_1 * function_1(species_55, k1, k2, species_42, species_54, parameter_22, parameter_23)
   with k1 = 1e+07, k2 = 5.9
29. BPS: Factors IIa: E2 <=> E2m
   modifier: P2
   rate = compartment_1 * function_1(species_7, k1, k2, species_29, species_54, parameter_22, parameter_23)
   with k1 = 1e+07, k2 = 5.9
30. RPS: Xa binding of V: Z5m + E10m <=> Z5m_E10m
   rate = compartment_1 * (k1 * species_27 * species_26 - k2 * species_28)
   with k1 = 1e+08, k2 = 1
31. RPS: Xa activation of V: Z5m_E10m => E5m + E10m
   rate = compartment_1 * k1 * species_28
   with k1 = 0.046
32. RPS: IIa binding of V: Z5m + E2m <=> Z5m_E2m
   rate = compartment_1 * (k1 * species_27 * species_29 - k2 * species_30)
   with k1 = 1.73e+07, k2 = 1
33. RPS: IIa activation of V: Z5m_E2m => E5m + E2m
   rate = compartment_1 * k1 * species_30
   with k1 = 0.23
34. RPS: Xa binding of VIII: Z8m + E10m <=> Z8m_E10m
   rate = compartment_1 * (k1 * species_31 * species_26 - k2 * species_32)
   with k1 = 5.1e+07, k2 = 1
35. RPS: Xa activation of VIII: Z8m_E10m => E8m + E10m
   rate = compartment_1 * k1 * species_32
   with k1 = 0.023
36. RPS: IIa binding of VIII: Z8m + E2m <=> Z8m_E2m
   rate = compartment_1 * (k1 * species_31 * species_29 - k2 * species_33)
   with k1 = 2.64e+07, k2 = 1
37. RPS: IIa activation of VIII: Z8m_E2m => E8m + E2m
   rate = compartment_1 * k1 * species_33
   with k1 = 0.9
38. RPS: VIIIa binding with IXa: E8m + E9m <=> TEN
   rate = compartment_1 * (k1 * species_20 * species_34 - k2 * species_35)
   with k1 = 1e+08, k2 = 0.01
39. RPS: VIIIa binding with IXa*: E8m + E9m* <=> TEN*
   rate = compartment_1 * (k1 * species_20 * species_36 - k2 * species_40)
   with k1 = 1e+08, k2 = 0.01
40. RPS: Va binding with Xa: E5m + E10m <=> PRO
   rate = compartment_1 * (k1 * species_22 * species_26 - k2 * species_37)
   with k1 = 1e+08, k2 = 0.01
41. RPS: VIIIa:IXa binding of X: Z10m + TEN <=> Z10m_TEN
   rate = compartment_1 * (k1 * species_38 * species_35 - k2 * species_39)
   with k1 = 1.31e+08, k2 = 1
42. RPS: VIIIa:IXa activation of X: Z10m_TEN => E10m + TEN
   rate = compartment_1 * k1 * species_39
   with k1 = 20
43. RPS: VIIIa:IXa* binding of X: Z10m + TEN* <=> Z10m_TEN*
   rate = compartment_1 * (k1 * species_38 * species_40 - k2 * species_41)
   with k1 = 1.31e+08, k2 = 1
44. RPS: VIIIa:IXa* activation of X: Z10m_TEN* => E10m + TEN*
   rate = compartment_1 * k1 * species_41
   with k1 = 20
45. RPS: Va:Xa binding of II: Z2m + PRO <=> Z2m_PRO
   rate = compartment_1 * (k1 * species_42 * species_37 - k2 * species_43)
   with k1 = 1.03e+08, k2 = 1
46. RPS: Va:Xa activation of II: Z2m_PRO => E2m + PRO
   rate = compartment_1 * k1 * species_43
   with k1 = 30
47. IR: APC binding of VIIIa: APC + E8m <=> APC_E8m
   rate = compartment_1 * (k1 * species_18 * species_20 - k2 * species_19)
   with k1 = 1.2e+08, k2 = 1
48. IR: APC inactivation of VIIIa: APC_E8m => APC
   rate = compartment_1 * k1 * species_19
   with k1 = 0.5
49. IR: APC binding of Va: APC + E5m <=> APC_E5m
   rate = compartment_1 * (k1 * species_18 * species_22 - k2 * species_21)
   with k1 = 1.2e+08, k2 = 1
50. IR: APC inactivation of Va: APC_E5m => APC
   rate = compartment_1 * k1 * species_21
   with k1 = 0.5
51. IR: TFPI binding with Xa: TFPI + E10 <=> TFPI_E10
   rate = compartment_1 * (k1 * species_23 * species_5 - k2 * species_24)
   with k1 = 1.6e+07, k2 = 0.00033
52. IR: TFPI:Xa binding with TF:VIIa: TFPI_E10 + E7m <=> TFPI_E10_E7m
   rate = compartment_1 * (k1 * species_24 * species_4 - k2 * species_25)
   with k1 = 1e+07, k2 = 0.0011
53. IR: ATIII inactivation of IXa: E9 => (nothing)
   rate = compartment_1 * k1 * species_13
   with k1 = 0.1
54. IR: ATIII inactivation of Xa: E10 => (nothing)
   rate = compartment_1 * k1 * species_5
   with k1 = 0.1
55. IR: ATIII inactivation of IIa: E2 => (nothing)
   rate = compartment_1 * k1 * species_7
   with k1 = 0.2
56. PR: Unactivated platelet binding to SE: PL + Psub <=> PLas
   rate = compartment_1 * (k1 * species_14 * species_16 - k2 * species_15)
   with k1 = 2e+10, k2 = 0
57. PR: Activated platelet binding to SE: PLav + Psub <=> PLas
   rate = compartment_1 * (k1 * species_17 * species_16 - k2 * species_15)
   with k1 = 2e+10, k2 = 0
58. PR: Platelet activation by platelet in solution: PL + PLav => 2 PLav
   rate = compartment_1 * k1 * species_14 * species_17
   with k1 = 3e+08
59. PR: Platelet activation by platelet on SE: PL + PLas => PLav + PLas
   rate = compartment_1 * k1 * species_14 * species_15
   with k1 = 3e+08
60. PR: Platelet activation by thrombin: PL + E2 => PLav + E2
   rate = compartment_1 * function_2(kc2_act_times_Ae2, species_14, species_7)
   with kc2_act_times_Ae2 = 0.5
61. Flow: II: Z2 => (nothing)
   rate = compartment_1 * parameter_19 * species_55
62. Flow: IIa: E2 => (nothing)
   rate = compartment_1 * parameter_19 * species_7
63. Flow: V: Z5 => (nothing)
   rate = compartment_1 * parameter_19 * species_49
64. Flow: Va: E5 => (nothing)
   rate = compartment_1 * parameter_19 * species_50
65. Flow: VII: Z7 => (nothing)
   rate = compartment_1 * parameter_19 * species_1
66. Flow: VIIa: E7 => (nothing)
   rate = compartment_1 * parameter_19 * species_2
67. Flow: VIII: Z8 => (nothing)
   rate = compartment_1 * parameter_19 * species_52
68. Flow: VIIIa: E8 => (nothing)
   rate = compartment_1 * parameter_19 * species_53
69. Flow: IX: Z9 => (nothing)
   rate = compartment_1 * parameter_19 * species_11
70. Flow: IXa: E9 => (nothing)
   rate = compartment_1 * parameter_19 * species_13
71. Flow: X: Z10 => (nothing)
   rate = compartment_1 * parameter_19 * species_9
72. Flow: Xa: E10 => (nothing)
   rate = compartment_1 * parameter_19 * species_5
73. Flow: TFPI: TFPI => (nothing)
   rate = compartment_1 * parameter_19 * species_23
74. Flow: APC: APC => (nothing)
   rate = compartment_1 * parameter_19 * species_18
75. Flow: V:IIa complex: Z5_E2 => (nothing)
   rate = compartment_1 * parameter_19 * species_58
76. Flow: VII:IIa complex: Z7_E2 => (nothing)
   rate = compartment_1 * parameter_19 * species_57
77. Flow: VII:X complex: Z7_E10 => (nothing)
   rate = compartment_1 * parameter_19 * species_56
78. Flow: VIII:IIa complex: Z8_E2 => (nothing)
   rate = compartment_1 * parameter_19 * species_59
79. Flow: PL: PL => (nothing)
   rate = compartment_1 * parameter_20 * species_14
80. Flow: TFPI:Xa complex: TFPI_E10 => (nothing)
   rate = compartment_1 * parameter_19 * species_24
81. MF: VII: Z7m => (nothing)
   rate = compartment_1 * parameter_35 * species_3
82. MF: VIIa: E7m => (nothing)
   rate = compartment_1 * parameter_35 * species_4
83. MF: VII:IIa complex: Z7m_E2 => (nothing)
   rate = compartment_1 * parameter_35 * species_8
84. MF: VII:Xa complex: Z7m_E10 => (nothing)
   rate = compartment_1 * parameter_35 * species_6
85. MF: IX:VIIa complex: Z9_E7m => (nothing)
   rate = compartment_1 * parameter_35 * species_12
86. MF: X:VIIa complex: Z10_E7m => (nothing)
   rate = compartment_1 * parameter_35 * species_10
87. MF: TFPI:Xa:VIIa complex: TFPI_E10_E7m => (nothing)
   rate = compartment_1 * parameter_35 * species_25
88. MF: TF: TF => (nothing)
   rate = compartment_3 * parameter_35 * species_60
89. MF: V release: (nothing) => Z5
   modifier: P5 (raises the rate)
   rate = compartment_1 * function_3(species_48)
90. Inflow: II: (nothing) => Z2
   rate = compartment_1 * function_4(parameter_19, parameter_1)
91. Inflow: V: (nothing) => Z5
   rate = compartment_1 * function_4(parameter_19, parameter_2)
92. Inflow: VII: (nothing) => Z7
   rate = compartment_1 * function_4(parameter_19, parameter_3)
93. Inflow: VIIa: (nothing) => E7
   rate = compartment_1 * function_4(parameter_19, parameter_4)
94. Inflow: VIII: (nothing) => Z8
   rate = compartment_1 * function_4(parameter_19, parameter_5)
95. Inflow: IX: (nothing) => Z9
   rate = compartment_1 * function_4(parameter_19, parameter_6)
96. Inflow: X: (nothing) => Z10
   rate = compartment_1 * function_4(parameter_19, parameter_7)
97. Inflow: TFPI: (nothing) => TFPI
   rate = compartment_1 * function_4(parameter_19, parameter_8)
98. Inflow: PL: (nothing) => PL
   rate = compartment_1 * function_4(parameter_20, parameter_9)

Rules and equations
- species_44 = parameter_13 * (species_15 + species_17)
- species_46 = parameter_14 * (species_15 + species_17)
- species_47 = parameter_15 * (species_15 + species_17)
- species_48 = parameter_11 * (species_15 + species_17)
- species_51 = parameter_12 * (species_15 + species_17)
- species_54 = parameter_10 * (species_15 + species_17)
- parameter_22 = species_42 + species_43
- parameter_23 = species_29 + species_30 + species_33
- parameter_24 = species_27 + species_30 + species_28
- parameter_25 = species_22 + species_21
- parameter_26 = species_31 + species_32 + species_33
- parameter_27 = species_19 + species_20
- parameter_28 = species_45
- parameter_29 = species_34 + species_35 + species_39
- parameter_30 = species_36 + species_40 + species_41
- parameter_31 = species_38 + species_39 + species_41
- parameter_32 = species_26 + species_28 + species_32
- parameter_33 = species_3 + species_6 + species_8
- parameter_34 = species_4 + species_10 + species_12 + species_25

Functions
- function_4(kflow, SUBSTRATE_initial) = kflow * SUBSTRATE_initial
- function_2(kc2_act_times_Ae2, S1, S2) = kc2_act_times_Ae2 * S1 + 0 * S2
- function_1(SUBSTRATE, k1, k2, PRODUCT, BSITE, Z_MTOT, E_MTOT) = k1 * SUBSTRATE * (BSITE - Z_MTOT - E_MTOT) - k2 * PRODUCT
- function_3(MODIFIER) = MODIFIER

Parameters
parameter_1 (Z2out) = 1.4e-06; parameter_2 (Z5out) = 1e-08; parameter_3 (Z7out) = 1e-08; parameter_4 (E7out) = 1e-10; parameter_5 (Z8out) = 1e-09; parameter_6 (Z9out) = 9e-08; parameter_7 (Z10out) = 1.7e-07; parameter_8 (TFPIout) = 2.5e-09; parameter_9 (PLout) = 250000; parameter_10 (N2pl) = 2000; parameter_11 (N5pl) = 3000; parameter_12 (N8pl) = 450
parameter_13 (N9pl) = 250; parameter_14 (N9pl*) = 250; parameter_15 (N10pl) = 2700; parameter_16 (L) = 1e-05; parameter_17 (D) = 5e-07; parameter_18 (hbar) = 2.03581e-05; parameter_19 (kc_flow) = 508.953; parameter_20 (kp_flow) = 6.25e+07; parameter_21 (shear_rate) = 500; parameter_35 (p_prime/(1-p)) = 0

Initial assignments
- species_1 = parameter_3
- species_2 = parameter_4
- species_9 = parameter_7
- species_11 = parameter_6
- species_23 = parameter_8
- species_49 = parameter_2
- species_52 = parameter_5
- species_55 = parameter_1
- species_60 = 15 * 1e-17 / parameter_18
- parameter_18 = 3 / 4 * (2 * parameter_16 * parameter_17 / parameter_21)^(1 / 3)
- parameter_19 = parameter_18 * parameter_21 / (2 * parameter_16)
- parameter_20 = parameter_21 * 2.5 / (2 * parameter_16)